RHEA:18845: 2-hydroxy-3-oxopropionate reductase

Enzyme classification: EC 1.1.1.60, 2-hydroxy-3-oxopropionate reductase
Equation: (R)-glycerate + NAD(+) = 2-hydroxy-3-oxopropanoate + NADH + H(+)
Participants:
- (R)-glycerate [D-glycerate]: CHEBI:16659; formula C3H5O4, charge -1; SMILES O=C([O-])[C@H](O)CO
- NAD(+) [NAD(1−)]: CHEBI:57540; formula C21H26N7O14P2, charge -1; SMILES NC(=O)c1ccc[n+]([C@@H]2O[C@H](COP(=O)([O-])OP(=O)([O-])OC[C@H]3O[C@@H](n4cnc5c(N)ncnc54)[C@H](O)[C@@H]3O)[C@@H](O)[C@H]2O)c1
- 2-hydroxy-3-oxopropanoate: CHEBI:57978; formula C3H3O4, charge -1; SMILES O=CC(O)C(=O)[O-]
- NADH [NADH(2−)]: CHEBI:57945; formula C21H27N7O14P2, charge -2; SMILES NC(=O)C1=CN([C@@H]2O[C@H](COP(=O)([O-])OP(=O)([O-])OC[C@H]3O[C@@H](n4cnc5c(N)ncnc54)[C@H](O)[C@@H]3O)[C@@H](O)[C@H]2O)C=CC1
- H(+) [hydron]: CHEBI:15378; formula H, charge 1; SMILES [H+]
Reaction SMILES (left to right): O=C([O-])[C@H](O)CO.NC(=O)C1=CC=C[N+]([C@@H]2O[C@H](COP(=O)([O-])OP(=O)([O-])OC[C@H]3O[C@@H](N4C=NC5=C4N=CN=C5N)[C@H](O)[C@@H]3O)[C@@H](O)[C@H]2O)=C1>>[H]C(=O)C(O)C(=O)[O-].NC(=O)C1=CN([C@@H]2O[C@H](COP(=O)([O-])OP(=O)([O-])OC[C@H]3O[C@@H](N4C=NC5=C4N=CN=C5N)[C@H](O)[C@@H]3O)[C@@H](O)[C@H]2O)C=CC1.[H+]
Status: approved, chemically balanced.
Gene Ontology function: GO:0008679 2-hydroxy-3-oxopropionate reductase activity
Cross-references: EcoCyc TSA-REDUCT-RXN; MetaCyc TSA-REDUCT-RXN; KEGG R01745; EcoCyc RXN0-5289; MetaCyc RXN0-5289

Enzymes curated in Swiss-Prot (3 proteins, 2 organisms):
- Escherichia coli (strain K12): garR, 2-hydroxy-3-oxopropionate reductase (P0ABQ2; experimental; PMID:9772162); glxR, 2-hydroxy-3-oxopropionate reductase (P77161)
- Escherichia coli O6:H1 (strain CFT073 / ATCC 700928 / UPEC): garR, 2-hydroxy-3-oxopropionate reductase (P0ABQ3; by sequence model)

Literature: PMID:9772162
